Escherichia coli serotype O:77/Salmonella enterica serotype O:6,14 O antigen biosynthesis

Organisms with evidence: Bacillus subtilis subsp. subtilis str. 168, Escherichia coli str. K-12 substr. MG1655, Staphylococcus aureus, Bacillus spizizenii str. W23, Escherichia coli
Source: MetaCyc
The source copy stores no step order; order and directions below are inferred from shared metabolites.

Steps:
1. UDP-N-acetyl-α-D-glucosamine + di-trans,octa-cis-undecaprenyl phosphate => N-acetyl-α-D-glucosaminyldiphospho-ditrans,octacis-undecaprenol + UMP (EC 2.7.8.33; GLCNACPTRANS-RXN)
   enzyme: UDP-N-acetylglucosamine—undecaprenyl-phosphate N-acetylglucosaminephosphotransferase [Bacillus subtilis], encoded by tagO (BSU35530); inhibited by a tunicamycin; located in plasma membrane (sensu Gram-positive Bacteria)
   enzyme: UDP-N-acetylglucosamine—undecaprenyl-phosphate N-acetylglucosaminephosphotransferase [Escherichia coli], encoded by rfe (b3784); cofactors: Mg2+; activated by CHAPS; inhibited by a tunicamycin; located in inner membrane (sensu Gram-negative Bacteria), cell wall (sensu Gram-negative Bacteria)
   enzyme: UDP-N-acetylglucosamine—undecaprenyl-phosphate N-acetylglucosaminephosphotransferase [Staphylococcus aureus], encoded by tarO (X5EH87); inhibited by a tunicamycin
   enzyme: undecaprenyl-phosphate N-acetylglucosaminyl 1-phosphate transferase [Bacillus subtilis], encoded by tarO (Q3V4K4); inhibited by a tunicamycin
   enzyme: UDP-N-acetylglucosamine—undecaprenyl-phosphate N-acetylglucosaminephosphotransferase, gene not recorded
   enzyme: UDP-N-acetylglucosamine-undecaprenyl-phosphate N-acetylglucosaminephosphotransferase [Escherichia coli], encoded by wecA
2. GDP-α-D-mannose + N-acetyl-α-D-glucosaminyldiphospho-ditrans,octacis-undecaprenol => beta-D-Man-(1->3)-GlcNAc-PP-Und + GDP + H+ (EC 2.4.1.-; RXN-21868)
   enzyme: GDP-mannose: GlcNAc-undecaprenol beta-(1,3)-mannosyltransferase, gene not recorded
3. GDP-α-D-mannose + beta-D-Man-(1->3)-GlcNAc-PP-Und => GDP + alpha-D-Man-(1->2)-beta-D-Man-(1->3)-GlcNAc-PP-undecaprenol + H+ (EC 2.4.1.-; RXN-21867)
   enzyme: GDP-mannose:beta-D-Man-(1,3)-GlcNAc-PP-undecaprenol alpha-(1,2)-mannosyltransferase, gene not recorded
4. GDP-α-D-mannose + alpha-D-Man-(1->2)-beta-D-Man-(1->3)-GlcNAc-PP-undecaprenol => GDP + alpha-D-Man-(1->2)-alpha-D-Man-(1->2)-beta-D-Man-(1->3)-GlcNAc-PP-undecaprenol + H+ (EC 2.4.1.-; RXN-21866)
   enzyme: GDP-mannose:alpha-D-Man-(1,2)-beta-D-Man-(1,3)-GlcNAc-PP-undecaprenol alpha-(1,2)-mannosyltransferase, gene not recorded
5. alpha-D-Man-(1->2)-alpha-D-Man-(1->2)-beta-D-Man-(1->3)-GlcNAc-PP-undecaprenol + H+ [out] => alpha-D-Man-(1->2)-alpha-D-Man-(1->2)-beta-D-Man-(1->3)-GlcNAc-PP-undecaprenol [out] + H+ (TRANS-RXN-438)
   enzyme: Salmonella enterica O:6,14 antigen repeat unit flippase, gene not recorded
6. 2 alpha-D-Man-(1->2)-alpha-D-Man-(1->2)-beta-D-Man-(1->3)-GlcNAc-PP-undecaprenol => Salmonella enterica serotype O:6,14 O antigen + di-trans,octa-cis-undecaprenyl diphosphate + H+ (EC 2.4.99.-; RXN-22049)
   enzyme: Salmonella O:6,14 antigen polymerase, gene not recorded
   follows step 4

Genes (4): tagO, rfe, tarO, wecA

Identifier: PWY-8205
Pathway class: O-Antigen Biosynthesis
Expected taxonomic range: Bacteria
